Pathway figure: Unraveling the Signaling Secretome of Platelet-Rich Plasma: Towards a Better Understanding of Its Therapeutic Potential in Knee Osteoarthritis
Paper: Unraveling the Signaling Secretome of Platelet-Rich Plasma: Towards a Better Understanding of Its Therapeutic Potential in Knee Osteoarthritis. Cristina Del Amo, et al. J Clin Med. 2022 Feb;11(3):473. PMC8836812, F3
Candidate Homo sapiens genes, from OCR of the figure and alias matching: AR, HBEGF, TGFB1, TIMP1, TGFA, FGF2, IL16, IL7, CP, PDGFB, IFNG, CCL11, CXCL8, BMP5, KITLG, EGFR, CSF3, CCL4, CCL3, IL10, NGF, IL12B, IL17A, CSF2, FGF4, IL12A, IL15, NGFR, VEGFA, IL11, TNF, PDGFA, HGF, FGF7, LTA, FLT4, PIGF, PROK1, BMP4, CCL24, TIMP2, BMP7, NTF4, GH1, IL18, CXCL9, CCL2, CCL1, NTF3, IL2, INS, EGF, LTBR, IL13, KIT, IL4, CSF1, IGF1, TNFRSF11B, ICAM1, VEGFD, BDNF, CSF1R, IL1A

Caption: Representation of proteins involved in specific inflammatory and angiogenic pathways and their connections. (A) PRP actions should not be attributed to a single growth factor but to the interplay in PRP signaling networks (B) IL-8 and IL-6 signaling networks within plasma formulations (figures were created using Ingenuity Pathway Analysis (IPA), QIAGEN).
